Caption: (A) Schematic diagram of the ibrutinib-induced cardiotoxicities. Ibrutinib is associated with several cardiotoxicities: atrial arrhythmias, mainly atrial fibrillation; ventricular arrhythmias. Serious ventricular tachycardia may cause sudden death. Myocardial fibrosis and injury are also reported in the clinical trials and research studies. (B) Schematic diagram of the mechanism of ibrutinib-induced cardiotoxicity. Both on- and off- target effects are involved in the ibrutinib-induced cardiotoxicities. Ibrutinib present and atrial-specific pro-arrhythmic effect. Ion transient disturbance was noticed in the chamber-specific toxicity. Low inhibitory effect of ibrutinib on target kinase is considered be another on- target effect, but clear evidence is still needed to address the issue. PI3K- and CSK- related signaling pathway inhibition are linked to ibrutinib-induced cardiotoxicity in an off-target aspect. Macrophages are also hypothesized to participate in the cardiotoxicity. Created with BioRender.com.
Paper: Ibrutinib-Associated Cardiotoxicity: From the Pharmaceutical to the Clinical. Rong Dong, et al. Drug Des Devel Ther. 2022;16:3225-3239. PMC9508996, F1
Pathway figure: Ibrutinib-Associated Cardiotoxicity: From the Pharmaceutical to the Clinical
